Sorafenib (part 3 of 3)
Danio rerio, Comparative Toxicogenomics Database, MeSH D000077157

- hoxc4a, hoxc5a, hoxc6a, hoxc8a, hoxc9a, hoxd13a, hoxd3a, hoxd4a, hpda, hpn, hps1, hps5, hpxa, hs2st1a, hs3st3b1a, hs6st1b, hsd11b2, hsd17b2, hsd17b4, hsd17b7, hsd20b2, hsd3b1, hsd3b7, hsh2d, hsp70.1, hsp70.2, hsp70.3, hsp70l, hsp90aa1.2, hspa12a, hspa1b, hspb1, hspb7, hspb8, hspb9, hspb9l, hspbap1, hsph1, htatip2, htr3a, htra1b, hyal1, hyal2b, hyal3, hydin, hyi, hykk.2, iars1, id1, id2a, id3, idi1, ier2a, ier5, ier5l, iffo1b, ifi27.7, ifi27.8, ifi30b, ift140, ift172, ift52, igdcc3, igdcc4, igf1rb, igf2bp1, igfbp1a, igfbp1b, igfbp2a, igfbp3, igfbp5a, igfbp5b, igfbp6b, igflr1, iglon5, igsf3l, igsf9ba, igsf9bb, ihha, ikzf2, il10rb, il12rb2, il13ra1, il15, il15l, il16, il17ra1a, il17rd, il1b, il20ra, il21r.1, il23r, il2rb, il34, il4r.1, il4r.2, il6st, ildr1a, ildr2b, inavab, incenp, ing3, ing5a, inhbaa, inhbab, inka1a, inka2, ino80db, inppl1b, insig1, insig2, insm1b, insra, insrb, ints1, intu, invs, ipcef1, ipo13a, klhl27, ippk, iqgap1, irf10, irf1b, irf2b, irf2bp1, irf2bp2a, irf2bp2b, irf2bpl, irf3, irf5, irf6, irf7, irf8, irf9, irg1l, irs1, irs2b, irs4b, irx1b, irx2a, irx5b, isca1, isg15, isl2a, ism1, ism2a, isoc1, isoc2, itfg2 (PMID 39786591)
- itga10, itga11a, itga2.2, itga3a, itga4, itga5, itga6a, itgae.1, itgb1b.2, itgb2, itgb7, itgbl1, itih2, itih3a.1, itih3b.2, itpka, itpkb, itpkcb, itprid1, itprid2, ivns1abpb, jac10, jade1, jag1a, jag1b, jag2b, jak1, jak2b, jak3, jam2b, jam3b, jarid2b, jdp2b, jmjd8, jph2, jpt2, jun, junba, junbb, jund, kank1b, kank2, kansl1b, kat2b, kat7b, kazald2, kbtbd11, kbtbd12, kbtbd4, kcna1a, kcnf1a, kcng1, kcnh2a, kcnip4b, kcnj12b, kcnj15, kcnj1a.1, kcnj1a.3, kcnj1a.4, kcnj1a.5, kcnj1a.6, kcnj21, kcnk10a, kcnk10b, kcnk18, kcnk1a, kcnk5b, kcnk6, kcnn1b, kcnn3, kcns3a, kctd10, kctd20, kctd5a, kctd8, kdf1a, kdm2bb, kdm4b, kdm6al, kdm6bb, keap1b, khnyn, kiaa0232, kiaa0319, kiaa0930, kidins220a, kif19, kif23, kif2c, kif5bb, kirrel1a, kirrel2, kitlgb, klb, klf1, klf12a, klf12b, klf13, klf5l, klf6a, klf7a, klhdc2, klhl12, klhl14, klhl21, klhl31, klhl35, klhl40a, klhl40b, klhl41b, klhl5, kmt2bb, kncn, kng1, knl1, kpna6, kptn, krcp, kremen1, krit1, krt15, krt18a.1, krt18b, krt1-c5, krt4, krt8, krt91, krt92, krt96, krt97, krtcap3, ksr1b, ky, l3hypdh, lactb, lad1, lamb1a, lamb2l, lancl1, lancl2, lbh, lbr, lbx1a, lbx1b, lbx2, lcat, lcn15, lcp1, lcp2a, lctla (PMID 39786591)
- ldb3a, ldb3b, ldhba, ldlrad2, ldlrad3, ldlrap1a, ldlrb, leap2, lect2.1, lect2.2, leg1.1, leg1.2, lemd1, leng1, lepr, lgals2a, lgals3b, lgals9l1, lgr4, lhfpl2a, lhfpl4b, lhfpl6, lhx1a, lhx5, lhx6a, lhx8a, lifrb, lim2.3, lima1a, limd1a, limk1b, limk2, lims1, lin28ab, lin7b, lingo3a, lipg, lipt1, litaf, lix1, lmbrd1, lmbrd2b, lmln, lmo4a, lmo7a, lmod2b, lmtk2, lmx1a, lmx1bb, lnpep, lnpkb, lonp1, lonp2, lpar3, lpar6a, lpcat2, lpla, lratd2a, lrch3, lrig1, lrig3, lrp10, lrp1aa, lrp1ab, lrp1ba, lrp2bp, lrp3, lrp5, lrrc1, lrrc30a, lrrc45, lrrc58a, lrrc73, lrrc74b, lrrc8ab, lrriq1, lsp1a, lsr, lss, ltb4r, ltb4r2a, ltb4r2b, lurap1, lxn, ly75, ly97.3, lygl1, lyrm1, lyve1a, lzic, lzts1, mab21l2, maea, maf1a, maf1b, mafba, mafbb, maff, mafk, magi2b, magi3b, magixa, magixb, mala.2, mamdc2a, maml1, maml2, maml3, man2b1, manba, map1aa, map1ab, map1sa, map2k1, map2k4a, map2k4b, map2k6, map3k1, map3k14a, map3k14b, map3k15, map3k4, map3k8, map4k3a, map4k5, map4k6, map6b, map7d1a, mapk8ip2, mapkapk2a, marc1, marchf5, marco, marveld1, marveld2a, marveld2b, masp1, masp2, mast1a, mast4, mat1a, mat2ab, matn3a, matn4, mau2, mavs, mazb, mb, mbd1a, mbd4 (PMID 39786591)
- mbnl3, mboat2a, mbpb, mbtps2, mcf2a, mcl1a, mcl1b, mcm3ap, mcm7, mcm8, mcoln1a, mctp1b, mctp2a, mctp2b, mdc1, mdfi, mdfic, mdm2, mdp1, mecp2, med17, med19a, med8, mef2aa, megf6a, megf6b, meis1a, meis1b, meis2b, meis3, meox1, mepcea, met, metap2b, metrnla, metrnlb, mettl21e, mettl24, mettl26, mettl4, mettl8, mex3a, mfap4.1, mfap4.2, mfap4.5, mffa, mfn1b, slc75a1, mfsd1l, mfsd2aa, mfsd2ab, mfsd6a, mfsd8, mfsd8l1, mgat5, mgrn1a, mgrn1b, mgst1.1, mhc1zba, mhc1zja, mhc2d4b, mia, mibp2, mical1, mical3b, micall1a, micall2b, micu1, mid1, mid1ip1a, mid1ip1b, mideasa, mideasb, midn, miip, mindy1, minpp1a, miox, mipepb, mipol1, mir429b, mitfa, mknk2a, mknk2b, mkrn2os.1, mkrn4, mkxa, mlip, mllt3, mlnl, mlphb, mlx, mmel1, mmp14a, mmp15b, mmp24, mmp28, mmp9, mmut, mnd1, mnx2a, mnx2b, mob2a, mob2b, mob3a, mob3c, mocos, mogat3a, mon2, morn3, mosmoa, mospd2, mov10a, mov10b.1, moxd1, mpdu1a, mpeg1.1, mpeg1.2, mphosph8, mpnd, mpp1, mpped2, mpx, mpzl2b, mrc1b, mrnip, mroh1, mrtfab, ms4a17a.11, ms4a17a.5, ms4a17a.7, ms4a17a.9, msantd4, msl2b, msmo1, msrb2, mst1, msx1b, mta1, mtbl, mtbp, mtfmt, mtfr1, mthfd1a, mthfd1l, mtmr11, mtmr3, mtmr6, mtmr8, mto1 (PMID 39786591)
- mtss2b, muc13b, mul3, musk, mustn1a, mustn1b, mutyh, mvb12ba, mvda, mvk, mvp, mxc, mxd3, mxra5a, mxra8b, myadma, myadml2, myb, mybpc3, mybphb, myca, mycb, mycbpap, myclb, mycn, myd88, myf6, myh11a, myh6, myh7, myh7bb, myh7l, myh9a, myhc4, myhz1.2, myl12.1, myl13, myl4, myl7, myl9b, mylk3, mylpfa, mylpfb, mylz3, mymk, myo10, myo15b, myo3a, myo5aa, myo7ba, myo9b, myoc, myod1, myof, myofl, myog, myorg, myoz1a, myoz1b, myoz2a, myoz3a, mysm1, myt1la, nab1b, nadkb, nadsyn1, naga, naglu, nap1l4b, napbb, naprt, napsa, nars1, nat8, aspnat, natd1, nav1b, nav2b, naxd, nbeal2, nbr1a, ncapd3, nccrp1, nck1a, nck2b, nckap1l, ncoa7a, nde1, ndnf, ndrg1a, ndrg2, ndst2a, ndst3, ndufa5, ndufa8, ndufaf7, ndufb3, ndufc1, ndufs3, ndufs6, ndufs7, ndufv2, nectin3b, nedd1, nedd9, neff1, nefla, neflb, nefma, nefmb, neil1, nek6, nek8, nelfa, nelfb, nemp2, neo1a, nes, net1, neu4, neurl1aa, neurod6b, neurog1, nexmifb, nf2b, nfat5a, nfat5b, nfatc3a, nfatc3b, nfe2, nfe2l1b, nfe2l2a, nfil3, nfil3-5, nfkb2, nfkbib, nfkbie, nfkbiz, nfx1, nfxl1, nfya, nfyal, nfybb, nfyc, ngfra, nicol1, nid1a, nid2a, nipal4, nit1 (PMID 39786591)
- nit2, nkain2, nkain4, nkain5, nkap, nkd1, nktr, nkx1-2b, nkx2.2b, nkx2-3, nkx2.7, nkx2-9, nkx3-2, nkx6-1, nkx6-2, nln, nlrc11, nlrc3, nlrc3l1, nlrc5, nlrc6, nlrp1, nlrp12l, nme3, nme4, nmt1b, nnt2, nob1, nocta, nod2, nog1, nog2, nos1apa, notch1a, notch2, notum2, nox1, noxo1a, noxo1b, npas1, npb, npc1, npc2.2, npffr1l2, nphs1, nphs2, npl, npm1b, nppa, nppal, nppb, nppcl2, npr2, npr3, npsn, npvf, npy2r, nqo1, nr0b2a, nr1h4, nr1h5, nr2f1a, nr2f2, nr2f5, nr2f6a, nr2f6b, nr3c1, nr4a1, nr4a2a, nr5a1a, nr5a2, nr6a1b, nradd, nrarpa, nras, nrf1, nrg1, nrg2a, nrip1b, nrn1a, nrp2a, nrros, nsa2, nsd1a, nsdhl, nsg2, nsmaf, nsmfb, nt5c1bb, nt5c2a, nt5c3a, nt5dc3, ntd5, ntmt2, ntn1a, ntn1b, ntn2, ntn4, ntrk2a, ntrk2b, nuak1a, nuak2, nudt4b, nufip2, nup54, nup98, nupr1b, nusap1, nvl, nxf1b, oacyl, oatx, oaz2b, obsl1b, oc90, oclna, oclnb, odad1, odad2, odad4, odc1, ofd1, oga, ogna, oip5-as1, olfm1b, olfm2b, olfml3a, olmf4l1, omgb, ompb, onecut1, onecut2, oplah, opn1lw2, oprl1, optn, orai1a, osbpl2a, osbpl6, oser1, otomp, otpa, otud5a, otud5b, otud7b, otx2a, oxct1b, p2rx1, p2rx3a (PMID 39786591)
- p2rx4b, p2ry12, p3h1, pabpc1a, pabpc1b, pabpc4, pacsin1b, pacsin2, pacsin3, pafah1b1a, paics, paip2b, pak2a, pak5, pak6b, palld, palm3, pamr1a, pamr1b, pan2, panx1b, paox1, paplna, pappaa, pappab, paqr5a, pard3ab, pard6a, pard6gb, pargl, parm1, parp12b, parp14rs1, parp14rs3, parp3, parp4, patl1, pawr, pax2a, pax2b, pax3a, pax3b, pax5, pax8, pax9, paxbp1, pbld, pbld2, pbx1a, pbx1b, pbx3b, pbx4, pbxip1a, pcbd1, pcbp3, pcdh19, pcdh1g1, pcdh1g11, pcdh20l, pcdh2a34, pcdh2a36, pcdh7b, pcgf5b, pck2, pcmtd1, pcmtd2a, pcolcea, pcsk1, pcsk6, pcyox1l, pcyt1bb, pdap1b, pdcd4a, pdcd4b, pdcd6ip, pde3b, pde4ba, pde4ca, pde4cb, pde5ab, pdgfc, pdgfra, pdgfrl, pdia2, pdia3, pdk1, pdk2b, pdlim1, pdlim3b, pdlim4, pdpk1a, pdpk1b, pdxdc1, pdyn, pdzd11, pdzrn3b, peds1b, peli2, peli3, perm1b, pex5, pfas, pfkma, pfn1, pgam2, pgd, pgfb, pgk1, pglyrp5, pgm5, phactr2, phactr4a, phc1, phc2a, phf21b, phf6, phgdh, phka1b, phlda2, phldb2b, phox2a, phox2bb, phtf1, phyhd1, phyhipla, phykpl, pi4k2a, pigg, pik3c2a, pik3c2g, pik3ip1, pik3r2, pik3r3b, pim2, pink1, pip4p1a, pitpnaa, pitx1, pitx2, pkd1b, pkd1l2b, pkmb, pkn2b, pkp1b, pkp2, pkp3b, pla2g12a, pla2g12b, pla2g4aa, plat (PMID 39786591)
- plbd2, plcd1a, plcd1b, plcd3a, plcd4a, plce1, plcxd1.2, pleca, plek, plek2, plekha6, plekha7a, plekhb2, plekhf1, plekhg2, plekhg4, plekhm1, plekhn1, plekho2, plex9.2, plg, plgrkt, plk3, pln1, plppr4b, plscr3b, plxdc2a, plxnb1a, plxnb2a.1, plxnb3, plxnc1, pm20d1.2, pmp22b, pms1, pmt, pmvk, pnocb, pnp4b, pnp5b, pnpla2, pnpla6, pnpla7b, pnpla8, pnrc2, poc5, pofut3, poglut2, pogzb, poldip3, poln, polr2m, polr3c, pomcb, pomt2, pon1, popdc1, popdc2, popdc3, porcnl, pou2f1b, pou2f2a, pou2f3, pou3f2a, pou3f3a, pou3f3b, pou6f2, ppap2d, pparab, ppat, ppdpfb, ppfibp1a, ppm1ka, ppm1kb, ppp1cab, ppp1cbl, ppp1r12a, ppp1r13bb, ppp1r13l, ppp1r15a, ppp1r16a, ppp1r21, ppp1r37, ppp1r3ca, ppp1r3cb, ppp1r3da, ppp2cab, ppp2r3b, ppp2r5eb, prcc, prdm11, prdm15, prdm16, prdm1b, prdm9, prelp, prepl, prg4b, prickle1b, primpol, prkacba, prkacbb, prkag1, prkar1aa, prkar1ab, prkcda, prkceb, prkcha, prkcz, prkd2, prkd3, prkg1a, prkg1b, prl, prlra, prlrb, prnprs3, proca1, prodha, prodhb, prom2, pros1, proser3, proza, prph, prps1a, prpsap1, prr12b, prr13, prr18, prr33, prrg1, prrg3, prrg4, prrx1a, prrx1b, prss23, prss35, prss59, prtfdc1a, prtgb, prx, prxl2b, psap, psat1, pskh1, psph, pstpip1a, ptbp1a, ptbp1b, ptbp3 (PMID 39786591)
- ptch2, pter, ptgdsb.1, ptgdsb.2, ptger2b, ptges, ptgfrna, ptgfrnb, ptgir, ptgr2, ptgs1, ptgs2a, ptgs2b, pth1a, pth1b, pth3r, pthlha, ptk2ab, ptk2bb, ptk6a, ptk6b, ptk7a, ptpn1, ptpn12, ptpn21, ptpn2a, ptpn3, ptpn6, ptprc, ptprfa, ptprk, ptprn2, ptprr, ptx3a, ptx3b, pudp, pvalb1, pvalb2, pvalb3, pvalb4, pvalb5, pwwp2b, pygl, pyroxd1, qdpra, qki2, qkia, qkib, qser1, qsox1, quoa, quob, rab10, rab12, rab22a, rab31, rab3da, rab42b, rab43, rab4b, rab5aa, rab7b, rab9a, rabgap1, rac2, rack1, rad18, rad54l, raf1b, rai1, ralab, ralgdsa, ramp1, ranbp3a, rap1gap2a, rap2ab, rap2b, rapgef5a, rapsn, raraa, rasa1b, rasa2, rasd1, rasd4, rasgef1ba, rasgef1bb, rasl11a, rasl11b, rassf10b, rassf2a, rassf7a, raver1, raver2, rbbp6, rbbp8nl, rbfox1l, rbl1, rbl2, rbm10, rbm15b, rbm18, rbm20, rbm24a, rbm25a, rbm26, rbm33a, rbm38, rbm4.3, rbm45, rbm48, rbms1a, rbms2a, rbms3, rbp5, rbpja, rbpjb, rbx1, rc3h1a, rc3h1b, rc3h2, rca2.1, rcbtb2, rccd1, rdh10b, rdh12, rdh14a, rdm1, recql5, reep3a, relb, rem1, renbp, reps1, rerglb, rest, retreg2, retreg3, rexo1, rfk, rflna, rfng, rfx1b, rfx2, rgcc, rgl1, rgmb, rgmd, rgn, rgs13a, rgs2 (PMID 39786591)
- rgs4, rgs5b, rgs9bp, rhag, rhbdd1, rhbdf1a, rhbdl1, rhbdl2, rhbg, rhobtb1, rhof, rhogd, rhov, rhpn2, ribc2, rictora, rilp, rimkla, rimoc1, rims4, rin2a, rin3, riok3, ripk3, ripk4, ripor1, ripor3, rln1, rmdn1, rmdn3, rmp24, rnasel3, rnaset2, rnaset2l, rnd3a, rnf103, rnf111, rnf114, rnf11a, rnf123, rnf13, rnf14, rnf144aa, rnf144b, rnf152, rnf169, rnf170, rnf181, rnf183, rnf19a, rnf207b, rnf213a, rnf216, rnf34b, rnf44, rnf8, rngtt, robo1, robo3, rock2a, romo1, ror1, ror2, rorb, rorcb, rp9, rpe65b, rpgrb, rpia, rpl12, rpl13, rpl13a, rpl14, rpl17, rpl18, rpl21, rpl22, rpl22l1, rpl23a, rpl28, rpl3, rpl31, rpl34, rpl35, rpl35a, rpl37, rpl39, rpl4, rpl5b, rpl6, rpl8, rplp0, rplp1, rplp2a, rplp2b, rpph1, rps10, rps13, rps14, rps15, rps17, rps18, rps19, rps20, rps21, rps24, rps25, rps26, rps26l, rps27.2, rps27a, rps28, rps29, rps3, rps3a, rps4x, rps5, rps6ka1, rps6ka3a, rps6ka5, rps6kb1a, rps8a, rpsa, rpz4, rrad, rragd, rras, rras2, rrbp1b, rreb1a, rreb1b, rskra, rsl24d1, rsph1, rsph3, rsph4a, rspo1, rspo2, rspo3, rsrc1, rsrc2, rsrp1, rtca, rtkn2, rtn4rl2a, rttn, rufy1, runx1, runx3, rax (PMID 39786591)
- rybpb, ryk, ryr3, s100a1, s100a10b, s100a11, s100b, s100p, s100t, s100u, s100v1, s100v2, s100z, s1pr5b, sacs2, sall3b, sall4, samd10a, samd8a, sardh, sash1b, sat1a.2, sav1, sbf2, sbno2a, sbno2b, sc5d, scaf4a, scaf4b, scamp3, scamp4, scarb2a, scd, scfd2, scgn, scin, scinlb, sclt1, scn2b, scn4aa, scn4ab, scn4ba, scn4bb, scn8ab, scpep1, scrn3, scube2, scyl2, scyl3, sdc4, sdcbp2, sdccag8, sdhc, sdk1a, sdr42e2, sec23a, selenoj, selenol, selenoo1, selenop, selenop2, selenos, selenow1, sema3fa, sema4ab, sema4ba, sema4e, sema4f, sema5a, senp7b, septin10, septin12, septin7a, septin9a, serac1, serbp1a, serinc2, serinc5, serpina1, serpina10a, serpina10b, serpina1l, serpinb1, serpinb14, serpinb1l1, serpinc1, serpind1, serpine1, serpine2, serpinf2b, serping1, serpinh1b, sertad2a, sertad3, sesn1, sesn2, sesn3, sesn4, setbp1, sez6a, sez6b, sf1, sfi1, sfrp5, sfswap, sfxn2, sfxn5b, sgcd, sgcg, sgk1, sgk2a, sgk2b, sgms1a, sgpp1b, sgpp2, sgsm1a, sgsm2, sh2b1, sh2b3, sh2d3a, sh2d4bb, sh2d5, sh3bgr, sh3bp4a, sh3bp5lb, sh3gl3a, sh3glb1a, sh3glb2a, sh3pxd2aa, sh3pxd2b, sh3rf1, shank3a, shc2, shdb, shha, shhb, shisa10.1, shisa10.2, shisa2a, shisa3, shisa9b, shmt1, shmt2, shox2, shq1, shroom2a, shroom4, shrprbck1r, shtn2, siah2l (PMID 39786591)
- sidt2, sik2a, sil1, sim1a, sim1b, sin3aa, sinhcaf, sipa1l2b, sipa1l3, sirt1, sirt2, siva1, six1a, six1b, six2a, six2b, six4a, six4b, six6a, skor1b, slain1a, slc10a1, slc10a7, slc12a10.2, slc12a3, slc12a7a, slc12a9, slc13a2, slc13a5a, slc16a10, slc16a12a, slc16a4, slc16a9a, slc17a5, slc17a9a, slc1a3a, slc1a4, slc1a5, slc20a1a, slc20a1b, slc20a2, slc22a13b, slc22a16, slc22a31, slc23a2, slc23a3, slc24a4a, slc25a15a, slc25a1a, slc25a22a, slc25a25a, slc25a32a, slc25a34, slc25a35, slc25a37, slc25a38a, slc25a39, slc25a4, slc25a42, slc25a43, slc25a47a, slc25a48, slc25a55a, slc25a55b, slc26a10, slc26a11, slc27a1b, slc27a2b, slc29a1b, slc29a3, slc2a12, slc2a13a, slc2a13b, slc2a3b, slc2a4rg, slc2a6, slc30a1a, slc30a4, slc34a1a, slc34a2b, slc35a2, slc35a3b, slc35a4, slc35e2b, slc36a1, slc38a12, slc38a3a, slc38a3b, slc38a4, slc38a5a, slc38a5b, slc39a1, slc39a3, slc39a5, slc39a6, slc3a2a, slc3a2b, slc40a1, slc41a1, slc41a2a, slc41a3, slc43a2b, slc44a1a, slc44a1b, slc44a5b, slc45a2, slc47a1, slc48a1b, slc4a1a, slc4a1b, slc4a2a, slc52a3-2a, slc5a12, slc5a6a, slc5a9, slc60a1b, slc66a1, slc6a15, slc6a19a.1, slc6a22.2, slc6a3, slc6a7, slc6a8, slc71a1-1, slc71a1-2, slc7a10a, slc7a1a, slc7a1b, slc7a2, slc7a3a, slc7a5, slc7a6, slc7a7, slc7a8a, slc8a1a, slc8a2a, slc9a1a, slc9a3.1, slc9a6a, slc9d1, slco2b1, slf1, slit1b, slit3, smad1, smad10a, smad6b, smad9, smarca1, smarca2 (PMID 39786591)
- smarcc1b, smarcd2, smc4, smc5, smg6, smg7, smg8, smim1, smo, smoc1, smoc2, smox, smpd1, smug1, smurf1, smurf2, smyd1a, smyd4, smyhc2, snai1a, snai1b, snai2, snai3, snap23.2, snapc2, sned1, snrpd1, snta1, sntb2, snx10a, snx14, snx17, snx18a, snx33, snx7, snx9a, sobpb, socs3a, socs3b, socs4, socs5b, socs6a, sod2, sod3a, sorbs1, sorcs3b, sort1a, sort1b, sostdc1a, sox11a, sox19b, sox2, sox3, sox4a, sox4b, sox6, sox8b, sox9a, sox9b, sp1, sp3a, sp4, sp6, sp8a, sp8b, spag1b, spartb, spata13, spata2l, spdef, specc1, spef2, spen, spi1a, spi1b, spink2.1, spint1a, spint1b, spint2, spns1, spon1a, spon2a, spoplb, spp1, sppl3, spred2a, spred2b, spry1, spry2, spry4, spsb1, spsb3a, spsb4a, spsb4b, sptlc2a, sptlc3, spx, sqlea, sqstm1, srbd1, srd5a1, srebf1, srebf2, srek1, srfb, srgap3, srpx, srpx2, srrm4, ssbp3b, ssbp4, ssh1a, sspn, sspo, ssrp1b, sst1.2, sst2, sst6.1, sst6.2, sstr5, ssuh2rs1, ssx2ipa, st14, st3gal3b, st3gal7, st3gal8, st6gal2a, st6galnac, st6galnac1.2, st8sia5, st8sia6, stac3, stag2a, stag2b, stambpa, star, stard10, stard3, stard3nl, stat1a, stat2, stat3, stat6, stc1l, stc2a, steap4, stim1b, stim2b, stk11ip, stk26 (PMID 39786591)
- stk35, stm, stmn4l, stom, stoml3b, ston1, ston2, stra6, strbp, sts, stx11a, stx11b.1, stx2a, stx2b, stxbp2, stxbp6, styxl2, suclg1, sufu, sulf1, sulf2a, sult1st5, sult2st2, supt20h, supt3h, susd6, sv2ca, svep1, svild, svopl, swap70b, sxph, vamp7, syne3, syngr2a, synm, synpo2lb, synpra, synrg, sypl1, syt2a, syt7a, sytl2b, tab1, tab2, tacc2, tacc3, tada2b, taf5l, tafa4b, tagapa, tagln, tagln2, taldo1, tap1, tap2t, tapbp.1, tars1, tasor2, tax1bp1b, tax1bp3, tbata, tbc1d1, tbc1d17, tbc1d2, tbc1d20, tbc1d22a, tbc1d22b, tbc1d31, tbc1d5, tbc1d7, tbc1d9, tbcela, tbk1, tbl1x, tbl1xr1a, tbx1, tbx15, tbx16l, tbx2b, tbx3a, tbx5a, tbxas1, tbxtb, tc2n, tcap, tcea3, tcf12, tcf7l1a, tcf7l1b, tcf7l2, tcima, tcirg1a, tcirg1b, tcn2, tcnbb, tdh, tdh2, tdrd12, tead1b, tead3a, tecpr2, tecrb, tecta, tedc1, tefa, tenm4, tent2, tent5aa, tent5c, terf2, tert, tes, tespa1, tet1, tet2, tex264a, tex47, tex55, tfa, tfcp2l1, tfe3a, tfeb, tfec, tfpi2, tfpia, tfpil, tfr1a, tfr2, tg, tgfb1a, tgfb3, tgfb5, tgfbr2a, tgfbr3, tgif1, tgif2, tgm2b, tgm2l, tgoln2, thbs4b, thnsl2, thrap3b, thy1, tiam2a, tifa, timeless, timm23b, timp2a, timp2b (PMID 39786591)
- tinagl1, tjp1b, tjp2a, tjp2b, tjp3, tktb, tlcd3ba, tlcd4b, tle2a, tle3a, tlk2, tln1, tlr5a, tlr5b, tlx1, tlx2, tlx3b, tm4sf4, tm6sf2a, tm7sf2, tm7sf3, tmbim6, tmcc1a, tmcc3, tmco4, tmed1b, tmeff1b, tmeff2a, tmem101, tmem106a, tmem106ba, tmem106c, tmem107, tmem110l, tmem115, tmem120aa, tmem135, tmem144a, tmem150aa, tmem154, tmem176, tmem176l.1, tmem176l.4, tmem179ba, tmem18, tmem181, tmem184a, tmem184c, tmem192, tmem205, tmem221, tmem222a, tmem238a, tmem267, tmem269, tmem276b, tmem30b, tmem37, tmem47, tmem54a, tmem59, tmem63bb, tmem64, tmem79a, tmem82, tmem86a, tmem88b, tmem94, tmem97, tmie, tmod2, tmprss13b, tmprss2, tmprss4a, tmprss9, tmsb1, tmtc2a, tmtopsb, tnfaip2b, tnfaip3, tnfaip8l1, tnfb, tnfrsf11a, tnfrsf19, tnfrsf1a, tnfrsf1b, tnfrsf21, tnfrsf9a, tnfrsfa, tnip2, tnk1, tnk2b, tnks1bp1, tnksa, tnnc1a, tnnc1b, tnnc2.2, tnni1b, tnni1c, tnni2a.3, tnni2a.4, tnni2b.2, tnni4a, tnni4b.2, tnnt2a, tnnt2d, tnnt2e, tnnt3a, tnnt3b, tnrc18, tnrc6c1, tns1b, tns2a, tns3.2, tollip, tom1l2a, tom1l2b, topbp1, toporsb, tor4aa, tox3, tp53, tp53bp2a, tp53i11a, tp53i3, tp63, tp73, tpcn2, tpgs2, tph2, tpk1, tpm1, tpma, tpm2, tpm4a, tpp1, tpt1, tpte, tra2b, trabd, trabd2a, traf3, traf4a, trappc10, trhde.1, trib3, tril, trim105, trim25, trim33l, trim35-1 (PMID 39786591)
- trim35-20, trim35-28, trim35-7, trim44, trim55b, trim63b, trim71, trim8a, triobpb, trip10a, trmt1l, trps1, trpv4, trpv6, tsc1b, tsc2, tsc22d1, tsc22d3, tsen54, tsg101b, tshba, tshz1, tshz3b, tsnax, tspan12, tspan15, tspan17, tspan2b, tspan33a, tspan36, tspan3a, tspo, ttc21b, ttc23, ttf1.5, tti1, ttl, ttll10, ttll6, ttll9, tuba5, tubb1, tuft1a, twf1a, twist1a, twist1b, twist2, twsg1a, txlnba, txlnbb, txlng, txnb, txnipa, txnipb, tyw1, u2surp, uacaa, uap1l1, uba52, ubap1, ubap1la, ubap2b, ube2d4, ube2q2, ube3b, ubl3b, ubn2b, ubtd1b, ubtf, ucp1, ucp3, ugt1b7, ugt5c3, ugt5g1, uhmk1, unc119b, unc5b, unc5da, unc5db, unc93b1, ungb, unkl, unm_hu7910, upf3b, uqcrq, uroc1, urod, urp2, usf1, ush1c, usp13, usp25, usp28, usp43b, usp46, usp48, usp53a, usp54a, usta, uvrag, vangl2, vash2, vasna, vasnb, vaspb, vax2, vcana, vdac2, vdrb, veph1, vgll2a, vgll2b, vgll4b, vgll4l, vim, vma12, vmo1b, vps11, vps37d, vps39, vps4b, vps51, vps72b, vsig10l, vstm2b, vstm4a, vtg1, vtg7, vti1b, vtna, vtnb, vwa5a, vwde, washc1, washc2c, washc3, washc5, waslb, wbp2nl, wdr19, wdr24, wdr26b, wdr45, wdr62, wdr91, wdr93, wif1, wipf2a, wipi1, wipi2, wls (PMID 39786591)
- wnt1, wnt10a, wnt10b, wnt11, wnt11f2, wnt16, wnt2ba, wnt2bb, wnt4, wnt4b, wnt5a, wnt7aa, wnt8b, wnt9b, wrap53, wt1a, wt1b, wwc1, wwp1, wwp2, xirp1, xkr6b, xkrx, xpnpep1, xpo1b, xpo4, xpo6, xylb, xylt2, yaf2, yap1, ybx1, ykt6, ypel3, ypel5, yrdc, yy1b, zbbx, zbed4, zbed4l2, zbedx, zbtb12.2, zbtb14, zbtb16a, zbtb17, zbtb2a, zbtb40, zbtb44, zbtb48, zbtb7a, zbtb7b, zc3h10, zc3h14, zc3h6, zc3h7ba, zcchc4, zdhhc18a, zdhhc23b, zdhhc4, zdhhc5b, zeb1b, zeb2a, zeb2b, zer1, zfhx3b, zfhx4, zfp36l1a, zfp36l1b, zfpm1, zfr2, zhx3b, zic4, zmiz1a, zmp:0000000930, zmp:0000001020, zmp:0000001088, zmynd10, znf1007, znf1035, znf1156, znf1175, znf142, znf148, znf16l, znf276, znf280d, znf281b, znf296, znf362a, znf384a, znf384b, znf395b, znf407, znf408, znf410, znf469, znf488, znf503, znf507, znf512, znf513b, znf518a, znf536, znf574, znf576.2, znf644a, znf644b, znf648, znf668, znf703, znf704, znf740b, znf800b, znfl2a, znrf2b, znrf3, zpax1, zranb1a, zswim5, zyx, zzz3 (PMID 39786591)
- vegfaa (PMID 35830948)

Sorafenib affects the expression of mRNA:
- abcb8, abcc6b.2, abtb2b, acbd4, acot12, acta1a, actc1a, adcyap1r1a, adipor2, adpgk2, agap2, agfg1a, agpat4, ak8, akap17a, aldh1a2, alg9, alpi.2, alx1, amn, amotl2a, angptl3, angptl4, ankhb, ankrd10b, ankrd13d, ankrd1b, ankrd34bb, ankrd37, ap1s3a, apcdd1l, arhgap27l, arhgap36, arhgdia, arhgef10la, arhgef2a, arl13b, arl8, arl8a, arrdc1a, arrdc3a, arrdc3b, arxa, asah2, asic4a, asip2b, atg16l1, atp1a1a.4, atp1a1b, atrip, atxn7l3a, axdnd1, b3galt6, b3gnt5a, b4galt6, bcdin3d, bcl10, bif1.1, blnk, bmp16, bmp1a, brd2a, bscl2, btbd17a, btg1, bub1ba, bub1bb, ca10b, ca14, cacna1ia, cadm4, cald1a, calub, capn8, cast, cavin2b, cbln2b, cbx3b, cbx6a, cbx8a, ccdc85b, ccn1, ccn2a, ccng2, ccr12a, cdc14b, cdca4, cdca7a, cdh17, cfap100, chodl, chrm4a, chrnb3a, chrnb5b, chsy1, cilp, clcn1a, cldnj, cnih3, cnp, cntnap2a, cobl, col18a1b, coq10a, cox5bb, crabp2b, creg1, crhb, cry1a, crygm2d20, crygm2d9, cspg5b, csrnp1a, cxcr3.2, cxcr4a, cyld, cyp2k8, cyp4v2a, daam2, dbpa, dctn2, dcun1d4, ddb1, ddx61, dhrs1, dhx16, dipk1b, dkk2, dld, dlx3b, dmrt2a, dnah10, dnmt3bb.1, dok6, duox, dyrk2, edn2, ednrab, egfra, egln3, egr1, ell, elp4, emb, emilin1a, emp3a, eno1a, ephx4, eps8l1a, erc1a (PMID 39786591)
- ergic1, erlin2, ero1b, ess2, esyt3, ets1, etv5b, f2rl1.2, fam117aa, entrep3, fam219aa, fam78ba, fam89b, fbxw9, fem1b, fermt1, fgfr1bl, fgfrl1b, fhdc2, flvcr1, fmodb, fosaa, foxg1a, foxk2b, foxo1b, frmd4ba, fscn2b, fzd2, gabpb1, gabpb2a, gabrb2a, gal3st1b, gal3st2, gal3st4, gata3, gbgt1l3, gbp, gdap1, ggt5a, glipr1b, glra2, gmps, gna13a, gnat2, gnb3b, golph3a, gorasp1b, gpat4, gpr143, grb2b, grid2ipa, grk1a, grm8a, gsnb, gspt1, gtf2a1, gtf2h1, gucy2cb, gucy2f, gyg1b, h1-0, hacd1, hcn5, hexb, hibch, histh1l1, hmga1b, hnrnpa3, hpcal4, hs3st3b1b, ier2b, igfn1.3, ikzf4, ilk, inpp5l, ints5, ints6, iqub, irs2a, isy1, itih3b.1, josd1, jtb, jupa, kank1a, kaznb, kcnab2b, kcnq5b, kif3cb, klf11b, klhl38a, lactbl1b, lamc2, lars1b, lclat1, letm2, lim2.2, lin7a, lingo1a, llgl2, lmf2a, lonrf1, lonrf4, lpar2b, lpp, lrch4, lrrc75a, lrrc75ba, lrrc8da, lrrc8db, lrrfip2, lsp1b, lyn, lzts2b, mafgb, malrd1, mapk6, maptb, marchf4a, marcksa, mars1, matr3l1.1, mcoln3a, mcoln3b, mdh2, mep1a.2, mertka, mical2b, mief2, mier1a, miga2, mindy3, mlf2, mnta, mon1bb, msi1b, msx2b, mthfd1b, mthfd2, mtnr1ab, mtss1, mybpc2a, myha, myo1d, myo1eb, myo1f, myo1ha, n4bp1, naa60, nab1a (PMID 39786591)
- ncalda, nck2a, ndrg3b, nectin4a, nek7, nell2b, neto1l, neu3.5, neurl1b, nfkbiaa, ngef, nhsl2, niban2a, niban2b, nkrf, nmt2, noctb, noxa1, nr1d4b, nrip2, nrm, nrn1la, nrp2b, nsd1b, nt5dc2, ntrk3b, nxnl2, nxph2b, opn6a, oprd1a, ostf1, ostm1, otofb, ovol1a, p3h2, p4hb, p4htmb, pabir2, padi2, pah, pank2, pappa2, parp12a, parp6b, pck1, pdgfd, pdk2a, pdlim5b, pfkfb3, pgam1b, pgls, phkg1b, pigq, pigv, pik3r3a, pim1, pklr, pkma, pkp3a, plcxd3, plekhd1, plp1a, pls1, pou4f2, ppa1a, pparaa, ppardb, ppm1da, ppm1h, ppm1j, ppm1la, ppox, ppp1cb, ppp1r10, ppp1r27a, ppp2r5b, prdm14, prdm1a, prdm8b, prf1.5, prkag2b, prkd1, psen2, ptena, ptgr1.2, ptpn22, ptpn4b, ptprea, ptprna, purab, pxdc1b, pxna, rab11fip4b, rab3gap1, rabgap1l2, rabggta, rabggtb, racgap1, rag1, ralyla, rasef2, rasgrp3, rb1, rbm12, rbm12ba, rbm22, rbm39a, rbm5, rbpms, rdh10a, rergla, rffl, rgs12a, rgs14a, rgs14b, rhd, rhoca, rhogb, rhoq, rnf145b, rnf41, rogdi, rsbn1, rtn4a, rufy2, rxfp3.2b, sagb, samd10b, samsn1a, sarm1, sars1, scn12aa, scn3b, sdr42e1, sdsl, serinc1, serpini1, sestd1, setd1bb, setd3, sf3b2, sgce, sgms2a, sh3d19, shc3, shtn1, siah1, sik1, sla2b, slc11a2 (PMID 39786591)
- slc16a6b, slc16a9b, slc19a2, slc22a6l, slc25a23b, slc25a28, slc25a36a, slc25a36b, slc27a2a, slc27a6, slc28a1, slc30a9, slc35d1a, slc35e1, slc35e3, slc35g2a, slc37a3, slc37a4bl, slc38a2, slc38a7, slc45a4b, slc47a3, slc47a4, slc8a4b, slitrk4, slitrk6, smad5, smad6a, smc6, smpdl3b, sntg2, snx12, snx15, snx22, snx8b, socs6b, sox10, sox21b, sp2, sp9, srp72, srrm1, srsf5b, sstr2a, st14a, st8sia1, stard13b, stat4, stim2a, stmn4, stox1, strada, strip1, stx12l, stx6, sult1st6, supt7l, sv2ba, sybu, syk, syt14b, syt9a, tal1, tbxta, tcerg1a, tdgf1, tecrl2a, tekt3, tent5ba, tex2l, tgfbi, tgm1l1, tgm1l3, thap12a, them4, tiparp, tlr18, tmed8, tmem121b, tmem183a, tmem184ba, tmem209, tmem255a, tmem63a, tnfsf10l3, tnnt2c, tob1b, tpd52l2a, trabd2b, trappc14, trappc2, trh, trim47, trim69, trnau1apb, trpm1b, tspan13a, tspan2a, ttc19, ttc38, ttpal, tubgcp4, twf2b, txndc16, ubald1b, ube2ka, ube2kb, ube3a, ube4b, ubl3a, ubtfl, ubxn10, unc13d, unc45b, uri1, usf2, usp1, usp20, usp2a, usp42, usp44, ucn1, vdac3, vgf, vgll3, vipr2, vps33b, wasf2, dcaf10, wdr37, whrna, wipf1b, wtap, wwc3, xk, xkr7a, xkr7b, xpnpep2, yipf2, zbtb22a, zbtb34, zc3h7a, zcchc24, zdhhc15b, zfand5b, zfp36l2, zfx, zfyve27, zmp:0000000936, zmp:0000001333 (PMID 39786591)
- znf1136, znf395a, znf710b (PMID 39786591)
- baxa, tp53 (PMID 35830948)

Effects on cell and tissue processes:
- Sorafenib results in decreased angiogenesis, in Embryo, Nonmammalian, Blood Vessels (PMID 35830948)
- Sorafenib results in decreased angiogenesis, in Embryo, Nonmammalian, Intestines, Blood Vessels (PMID 35830948)
- Sorafenib results in decreased angiogenesis, in Embryo, Nonmammalian, Retina, Blood Vessels (PMID 35830948)
- Sorafenib results in decreased cardiac ventricle formation, in Embryo, Nonmammalian, Heart Ventricles (PMID 25370841)
- STC1 inhibits the reaction [Sorafenib results in decreased cardiac ventricle formation], in Embryo, Nonmammalian, Heart Ventricles (PMID 25370841)
- Sorafenib affects embryonic eye morphogenesis, in Embryo, Nonmammalian, Eye (PMID 38129683)
- Sorafenib affects head morphogenesis, in Embryo, Nonmammalian, Head (PMID 38129683)
- Sorafenib affects notochord morphogenesis, in Embryo, Nonmammalian, Notochord (PMID 38129683)
- Sorafenib affects nutrient reservoir activity, in Embryo, Nonmammalian, Egg Yolk (PMID 38129683)
- Sorafenib affects pericardium morphogenesis, in Embryo, Nonmammalian, Pericardium (PMID 38129683)
- Sorafenib results in decreased sprouting angiogenesis, in Embryo, Nonmammalian, Aorta, Blood Vessels (PMID 38129683)
- Sorafenib affects swim bladder morphogenesis, in Embryo, Nonmammalian (PMID 38129683)
